MNXR158620: Medium-Chain Acyl Coenzyme A Dehydrogenase

Reaction: FADH2 + 2 H(+) + (2E)-docosenoyl-CoA = FAD + docosanoyl-CoA
Mass and charge balanced.
Compounds:
- FADH2 (MNXM1105762; chebi:58307), C27H33N9O15P2, charge -2, SMILES CC1=CC2=C(C=C1C)N(C[C@H](O)[C@H](O)[C@H](O)COP(=O)([O-])OP(=O)([O-])OC[C@H]1O[C@@H](N3C=NC4=C3N=CN=C4N)[C@H](O)[C@@H]1O)C1=C(N2)C(=O)NC(=O)N1
- H(+) (MNXM1; mnx:PROTON), H, charge 1, SMILES [H+]
- (2E)-docosenoyl-CoA (MNXM741760; chebi:74692), C43H72N7O17P3S, charge -4, SMILES CCCCCCCCCCCCCCCCCCC/C=C/C(=O)SCCNC(=O)CCNC(=O)[C@H](O)C(C)(C)COP(=O)([O-])OP(=O)([O-])OC[C@H]1O[C@@H](N2C=NC3=C2N=CN=C3N)[C@H](O)[C@@H]1OP(=O)([O-])[O-]
- FAD (MNXM1364149; chebi:57692), C27H33N9O15P2, charge 0, SMILES CC1=CC2=C(C=C1C)N(C[C@H](O)[C@H](O)[C@H](O)COP(=O)(O)OP(=O)(O)OC[C@H]1O[C@@H](N3C=NC4=C3N=CN=C4N)[C@H](O)[C@@H]1O)C1=NC(=O)NC(=O)C1=N2
- docosanoyl-CoA (MNXM726559; chebi:65059), C43H74N7O17P3S, charge -4, SMILES CCCCCCCCCCCCCCCCCCCCCC(=O)SCCNC(=O)CCNC(=O)[C@H](O)C(C)(C)COP(=O)([O-])OP(=O)([O-])OC[C@H]1O[C@@H](N2C=NC3=C2N=CN=C3N)[C@H](O)[C@@H]1OP(=O)([O-])[O-]

The same reaction in each source database:
- BiGG HMR_3107 (Medium-Chain Acyl Coenzyme A Dehydrogenase): Flavin adenine dinucleotide reduced + Trans-docos-2-enoyl-CoA = Flavin adenine dinucleotide oxidized + Docosanoyl Coenzyme A
- VMH HMR_3107: Flavin adenine dinucleotide oxidized + docosanoylcoa => Flavin adenine dinucleotide reduced + trans-docos-2-enoyl-CoA
